In Silico Analysis of Ion Channels and Their Correlation with Epithelial to Mesenchymal Transition in Breast Cancer
In Silico Analysis of Ion Channels and Their Correlation with Epithelial to Mesenchymal Transition in Breast Cancer. K. T. Shreya Parthasarathi, et al. Cancers (Basel). 2022 Mar;14(6):1444. PMC8946083, F7

Depiction of events that may occur in breast cancer patients upon dysregulation of ion channels with EMT-related genes. The pathway map was generated using PathVisio (v3.3.0). Cancer phenotypes may appear due to alterations in important cellular processes, such as calcium signaling, insulin secretion, adipocyte metabolism, nitric oxide signaling and glutamatergic signaling.

Text mining of the figure suggests these Homo sapiens genes: KCNJ11, KCNJ10, KCNH2, KCNT1, CACNA1C, CACNA1B, KCNN1, AKT1, TRPC1, TRPC6, FGF2, EGFR, KRAS, MAPK1, GAPDH, MYC, ITGB1, CDH1, RHOA, PTEN, ITPR3, GRK4, CDKN1A, GRIN1, ESR1, ANO1, GLRB, CLCN6, HSP90AA1, JUN, SRC, CDC42, TP53, CLCNKB, GJA1, GJA3, GJB2, HTR3C
Text mining of the figure suggests these Mus musculus genes: Kcnj11, Kcnj10, Kcnh2, Kcnt1, Cacna1c, Cacna1b, Kcnn1, Akt1, Trpc1, Trpc6, Fgf2, Egfr, Kras, Mapk1, Gapdh, Myc, Itgb1, Cdh1, Rhoa, Pten, Itpr3, Grk4, Cdkn1a, Grin1, Esr1, Ano1, Glrb, Clcn6, Hsp90aa1, Jun, Vdac2, Vdac3, Src, Cdc42, Clcnkb, Gja1, Gja3, Gjb2, ci
